Pathway: 4-hydroxyphenylacetate degradation
Organism: Salmonella choleraesuis (strain SC-B67)

Class: Aromatic compound metabolism

Sub-pathway: pyruvate and succinate semialdehyde from 4-hydroxyphenylacetate
Step 7 of 7: 4-hydroxy-2-oxo-heptane-1,7-dioate aldolase, gene hpcH (SCH_1056), UniProt Q57QP9, EC 4.1.2.52
  4-hydroxy-2-oxoheptanedioate = succinate semialdehyde + pyruvate [RHEA:25788]
  Cofactors: a divalent metal cation
  Evidence for the pathway: by sequence model
